# Xenobiotic metabolism

Organism: Homo sapiens
Source: MitoCarta3.0 (Rath et al. 2021, PMID:33174596)

Members (23):
- ABHD10 (abhydrolase domain containing 10, depalmitoylase): (matrix)
- ACSM2A (acyl-CoA synthetase medium chain family member 2A): (matrix)
- ACSM5 (acyl-CoA synthetase medium chain family member 5): (matrix)
- AKR1B10 (aldo-keto reductase family 1 member B10)
- AKR7A2 (aldo-keto reductase family 7 member A2): (matrix)
- ALDH1B1 (aldehyde dehydrogenase 1 family member B1): (matrix)
- ALDH2 (aldehyde dehydrogenase 2 family member): (matrix)
- BPHL (biphenyl hydrolase like): (matrix)
- CBR3 (carbonyl reductase 3): (matrix)
- CYB5B (cytochrome b5 type B): (outer membrane)
- CYB5R3 (cytochrome b5 reductase 3): (outer membrane)
- DHRS2 (dehydrogenase/reductase 2): (matrix)
- EPHX2 (epoxide hydrolase 2)
- GLYAT (glycine-N-acyltransferase): (matrix)
- GSTK1 (glutathione S-transferase kappa 1): (matrix)
- GSTZ1 (glutathione S-transferase zeta 1): (matrix)
- MAOA (monoamine oxidase A): (outer membrane)
- MAOB (monoamine oxidase B): (outer membrane)
- MGST1 (microsomal glutathione S-transferase 1): (membrane)
- MPST (mercaptopyruvate sulfurtransferase): (inner membrane)
- MTARC1 (mitochondrial amidoxime reducing component 1): (outer membrane)
- MTARC2 (mitochondrial amidoxime reducing component 2): (outer membrane)
- TST (thiosulfate sulfurtransferase): (matrix)

Parent terms: is a Detoxification
